Bacterial Infection and Non-Hodgkin B-Cell Lymphoma: Interactions between Pathogen, Host and the Tumor Environment
Bacterial Infection and Non-Hodgkin B-Cell Lymphoma: Interactions between Pathogen, Host and the Tumor Environment. Monika Maria Biernat, et al. Int J Mol Sci. 2021 Jul;22(14):7372. PMC8305669, F1

The effect of Helicobacter pylori CagA protein on different signaling pathways in the host cells and pathological changes caused by VacA toxin in the host cells. HP-2: Src homology-2 domain phosphatase; ERK: endoplasmic reticulum kinase; MAPK: p38 mitogen-activated protein kinase; BCL-2: B cell lymphoma-2 protein; BCL-XL: B cell lymphoma- XL protein; JAK/STAT pathway: Janus Kinase/Signal Transducer and Activator of Transcription pathway; NFKB: nuclear factor kappa B.

Text mining of the figure suggests these Homo sapiens genes: PTPN11, EPHB2, MAPK1, MAPK3, BCL2, MAPK11, MAPK12, MAPK13, MAPK14, MAPK8, MAPK9, MAPK10, S100A8, JAK1, JAK2, JAK3, TYK2, SOAT1, STAT1, STAT2, STAT3, STAT4, STAT6, STAT5A, STAT5B, NFKB1
